a flavanone (cpd39823) in ModelSEED biochemistry

formula C15H2O2R10, charge 0; SMILES *c1c(*)c(*)c(C2Oc3c(*)c(*)c(*)c(*)c3C(=O)C2*)c(*)c1*

Synonyms: 2,3-dihydroflavones

ChEBI 28863

Consumed in:
- O2 + 2-Oxoglutarate + a flavanone <=> H2O + CO2 + Succinate + a flavone (rxn48618)
- O2 + a flavanone + reduced [NADPH--hemoprotein reductase] <=> H2O + H+ + a 2-hydroxyflavanone + oxidized [NADPH--hemoprotein reductase] (rxn54318)
- O2 + a flavanone + reduced [NADPH--hemoprotein reductase] <=> 2 H2O + H+ + a flavone + oxidized [NADPH--hemoprotein reductase] (rxn54339)